Steap3 (MGI:MGI:1915678)
GO-CAM causal activity model. Organism: Mus musculus.

Annotated activities:
- Steap3 has cupric reductase (NADH) activity [direct assay: PMID 16609065]
- Steap3 has ferric-chelate reductase (NADPH) activity [direct assay: PMID 16609065]
- Steap3 has ferric-chelate reductase (NADPH) activity; occurs in blood [mutant phenotype: PMID 18955558]
- Steap3 has ferric-chelate reductase activity [direct assay: PMID 16227996]
- Steap3 acts causally upstream of or within iron ion import across plasma membrane [mutant phenotype: PMID 18955558]
- Steap3 acts causally upstream of or within copper ion import [direct assay: PMID 16609065]
- Steap3 acts causally upstream of or within exosomal secretion (occurs in bone marrow; occurs in dendritic cell) [mutant phenotype: PMID 18617898]
- Steap3 acts causally upstream of or within iron import into cell [direct assay: PMID 16609065]
- Steap3 acts causally upstream of or within protein secretion (input Tpt1) [sequence orthology: PMID 15319436]
- Steap3 acts causally upstream of or within positive regulation of intrinsic apoptotic signaling pathway in response to DNA damage by p53 class mediator [mutant phenotype: PMID 18617898]
- Steap3 acts causally upstream of or within iron ion transport (occurs in reticulocyte) [mutant phenotype: PMID 16227996]
Other statements:
- Steap3 (located in endosome) [direct assay: PMID 16227996]
- Steap3 (located in multivesicular body) [sequence orthology: PMID 15319436]
- Steap3 (located in plasma membrane) [direct assay: PMID 18955558]